Pathway figure: AMPK involvement in central sensitization of chronic migraine
Paper: AMPK activation attenuates central sensitization in a recurrent nitroglycerin-induced chronic migraine mouse model by promoting microglial M2-type polarization. Guangshuang Lu, et al. J Headache Pain. 2024;25(1). PMC10921743, F10
Text mining of the figure suggests these Homo sapiens genes: TNC, UHRF1, ARG1

Caption: Mechanism of AMPK involvement in central sensitization of chronic migraine. The expression of AMPK decreases in the TNC region of the NTG-induced CM mouse model, and the increased expression of UHRF1 may block the abnormal activation of AMPK caused by an increase in the ADP/ATP ratio. Activation of AMPK can inhibit the synthesis of CGRP and inhibit the activation of the NF-kB pathway, leading to microglia M2-type polarization, thereby inhibiting the secretion of pro-inflammatory cytokines IL1-β, IL-6, and TNF-α and promoting the secretion of anti-inflammatory cytokines IL-4 and IL-10 to alleviate central sensitization
